# assimilatory sulfite reductase (ferredoxin)
EC 1.8.7.1
Class: Oxidoreductases > Acting on a sulfur group of donors > With an iron-sulfur protein as acceptor
Systematic name: hydrogen-sulfide:ferredoxin oxidoreductase
Also called: ferredoxin-sulfite reductase; SIR (gene name); sulfite reductase (ferredoxin)

Reaction
* hydrogen sulfide + 6 oxidized ferredoxin [iron-sulfur] cluster + 3 H2O = sulfite + 6 reduced ferredoxin [iron-sulfur] cluster + 6 H+

Reactions in KEGG
* Hydrogen selenide + 6 Oxidized ferredoxin + 3 H2O <=> Selenite + 6 Reduced ferredoxin + 8 H+ (R03600)
* Hydrogen sulfide + 6 Oxidized ferredoxin + 3 H2O <=> Sulfite + 6 Reduced ferredoxin + 6 H+ (R00859)

Substrates
* hydrogen sulfide; oxidized ferredoxin [iron-sulfur] cluster; H2O

Products
* sulfite; reduced ferredoxin [iron-sulfur] cluster; H+

Pathways
* Sulfur metabolism (map00920)
* Metabolic pathways (map01100)
* Microbial metabolism in diverse environments (map01120)
* Sulfur cycle (map01320)

Comment
* An iron protein. The enzyme participates in sulfate assimilation. While it is usually found in cyanobacteria, plants and algae, it has also been reported in bacteria [4]. Different from EC 1.8.1.22, dissimilatory sulfite reductase system, which is involved in prokaryotic sulfur-based energy metabolism. cf. EC 1.8.1.2, assimilatory sulfite reductase (NADPH).

Orthologs
* sulfite reductase (ferredoxin) (sir, K00392): Arabidopsis SIR

History
* EC 1.8.7.1 created 1972, modified 2015

References
* Schmidt A and Trebst A. The mechanism of photosynthetic sulfate reduction by isolated chloroplasts. Biochim Biophys Acta 180:529-35 (1969) PMID:4390248
* Gisselmann G et al. The ferredoxin:sulphite reductase gene from Synechococcus PCC7942. Biochim Biophys Acta 1144:102-6 (1993) PMID:8347657
* Bork C et al. Isolation and characterization of a gene for assimilatory sulfite reductase from Arabidopsis thaliana. Gene 212:147-53 (1998) PMID:9661674
* Neumann S et al. Characterization of the cys gene locus from Allochromatium vinosum indicates an unusual sulfate assimilation pathway. Mol Biol Rep 27:27-33 (2000) PMID:10939523
